Rheumatoid arthritis
Organism: Homo sapiens
Source: UniProt tissue, tissue

Members (4):
PLA2G3, S100A12, SH2D1A, SIGLEC1